# AURKAIP1 (aurora kinase A interacting protein 1)

Organism: Homo sapiens
Source: CollecTRI2
Regulator class: candidate transcription cofactor
Content: signed links from curated resources and from text mining of abstracts (ExTRI2); counts in brackets are statements of an increase or a decrease

Activated targets (2):
- AURKB (aurora kinase B): ExTRI2; PMID 17957726
- DDX5 (DEAD-box helicase 5): ExTRI2; PMID 38040691

Repressed targets (1):
- AURKA (aurora kinase A): ExTRI2 (1 up, 6 down); PMID 17957726, 17452972, 12244051, 17125467
